Il15: innate immunity interactions
Curated in InnateDB. Organism: Mus musculus.

Complex of 3 interactors (physical association; Il15 dna). electrophoretic mobility supershift assay, fibroblast, connective tissue, PMID 10906187
Il15 interacts with Irf1 (physical association; Il15 dna). electrophoretic mobility supershift assay, fibroblast, connective tissue, PMID 10906187
Il15 interacts with Nfkb1 (transcriptional regulation; Il15 dna). chromatin immunoprecipitation assay, monocyte, bone marrow, PMID 21343618
Il15 interacts with Stat2 (physical association; Stat2 dna, Il15 dna). chromatin immunoprecipitation assay, monocyte, bone marrow, PMID 21343618